Drug: Policresulen (INN)
KEGG drug D07207

Properties:
* Formula: C15H16O8S2(C8H8O4S)n

Efficacy:
* Antiseptic, Disinfectant

Classification:
* Anatomical Therapeutic Chemical (ATC) classification > D DERMATOLOGICALS > D08 ANTISEPTICS AND DISINFECTANTS > D08A ANTISEPTICS AND DISINFECTANTS > D08AE Phenol and derivatives > D08AE02 Policresulen
* Anatomical Therapeutic Chemical (ATC) classification > G GENITO URINARY SYSTEM AND SEX HORMONES > G01 GYNECOLOGICAL ANTIINFECTIVES AND ANTISEPTICS > G01A ANTIINFECTIVES AND ANTISEPTICS, EXCL. COMBINATIONS WITH CORTICOSTEROIDS > G01AX Other antiinfectives and antiseptics > G01AX03 Policresulen

Comment:
* Phenol derivative
* ATC code: D08AE02 G01AX03

Cross-references:
* CAS: 101418-00-2
* PubChem: 51091545
* LigandBox: D07207
